Curated chemical-gene interactions, Comparative Toxicogenomics Database
Organism: Mus musculus

Interactions in context:
- geraniol promotes the reaction [the compound inhibits the reaction [[Alendronate co-treated with Lovastatin co-treated with lipopolysaccharide, E coli O55-B5] results in increased secretion of IL18 protein]] (PMID 21430599)
- the compound inhibits the reaction [[Alendronate co-treated with Lovastatin co-treated with lipopolysaccharide, E coli O55-B5] results in increased secretion of IL18 protein] (PMID 21430599)
- geraniol promotes the reaction [the compound inhibits the reaction [[Alendronate co-treated with Lovastatin co-treated with lipopolysaccharide, E coli O55-B5] results in increased secretion of IL1B protein]] (PMID 21430599)
- the compound inhibits the reaction [[Alendronate co-treated with Lovastatin co-treated with lipopolysaccharide, E coli O55-B5] results in increased secretion of IL1B protein] (PMID 21430599)
- the compound promotes the reaction [PTPN11 protein mutant form results in increased susceptibility to 2-(1H-indazol-4-yl)-6-(4-methanesulfonylpiperazin-1-ylmethyl)-4-morpholin-4-ylthieno(3,2-d)pyrimidine] (PMID 22315502)
- geraniol promotes the reaction [the compound inhibits the reaction [[Alendronate co-treated with Lovastatin co-treated with lipopolysaccharide, E coli O55-B5] results in increased secretion of TNF protein]] (PMID 21430599)

Effects on cell and tissue processes:
- the compound inhibits the reaction [[Alendronate co-treated with Lovastatin co-treated with lipopolysaccharide, E coli O55-B5] results in increased negative regulation of cholesterol biosynthetic process], in RAW 264.7 Cells (PMID 21430599)
- geraniol promotes the reaction [the compound inhibits the reaction [[Alendronate co-treated with Lovastatin co-treated with lipopolysaccharide, E coli O55-B5] results in increased positive regulation of inflammatory response]], in RAW 264.7 Cells (PMID 21430599)
- the compound inhibits the reaction [[Alendronate co-treated with Lovastatin co-treated with lipopolysaccharide, E coli O55-B5] results in increased positive regulation of inflammatory response], in RAW 264.7 Cells (PMID 21430599)

Compound: tipifarnib (MeSH C402769)
